2'-hydroxy 3,7,4'-trimethylquercetin (cpd33286) in ModelSEED biochemistry

formula C18H16O8, charge 0, mass 360.32; SMILES COc1cc(O)c2c(=O)c(OC)c(-c3ccc(OC)c(O)c3O)oc2c1; InChIKey QXXWSXJTUHATSJ-UHFFFAOYSA-N

MetaCyc CPD-14853

Formed in:
- NADPH + O2 + H+ + 3,7,4'-Tri-O-methylquercetin => H2O + NADP + 2'-hydroxy 3,7,4'-trimethylquercetin (rxn44467)
Consumed in:
- S-Adenosyl-L-methionine + 2'-hydroxy 3,7,4'-trimethylquercetin <=> S-Adenosyl-homocysteine + H+ + 2'-hydroxy 3,7,3',4'-tetramethylquercetin (rxn40660)
- UDP-glucose + 2'-hydroxy 3,7,4'-trimethylquercetin => UDP + H+ + 3,7,4'-trimethylquercetin 2'-O-beta-D-glucoside (rxn47778)